Reaction: O2 + D-Proline <-> H2O2 + 1-Pyrroline-2-carboxylate (SABIO-RK)

Bacillus subtilis: glycine oxidase (EC 1.4.3.19), thiO (O31616). Source: Kinetic mechanisms of glycine oxidase from Bacillus subtilis (PMID 12654003).
  - D-Proline + O2 => H2O2 + 1-Pyrroline-2-carboxylate; rate law Sequential Bi Bi; recombinant; pH 8.5, 25 °C; concentration(D-Proline) 0.005 to 0.05 M, unknown 1.48e-12 ± 1.2e-13 M^2 s, Km(D-Proline) 0.0765 M, concentration(unknown compound) 1e-05 M, concentration(O2) 0.000253 M, kcat 3.5 ± 1.75 s^-1, Km(O2) 0.00044 M, unknown(D-Proline) 0.022 ± 0.0031 M s, unknown(O2) 0.000126 ± 2.1e-05 M s
Rhodosporidium toruloides: D-amino-acid oxidase (EC 1.4.3.3), DAO1 (P80324). Source: Engineering the substrate specificity of D-amino-acid oxidase (PMID 12021281).
  - D-Proline + O2 => H2O2 + 1-Pyrroline-2-carboxylate; recombinant; pH 8.5, 25 °C; kcat 77.33 s^-1, concentration(O2) 0.000253 M, Km(D-Proline) 0.0215 M, kcat/Km(D-Proline) 3600 M^-1 s^-1
  - D-Proline + O2 => H2O2 + 1-Pyrroline-2-carboxylate